B2-adrenergic receptor regulates ER-mitochondria contacts
β2-adrenergic receptor regulates ER-mitochondria contacts. Youngshin Lim, et al. Sci Rep. 2021;11:21477. PMC8563895, F7

Proposed model for potential mechanisms of β2-AR (GPCR) signaling in ER-Mito contact regulation. We postulate that the increase in cAMP and subsequent activation of EPAC facilitates ER-Mito interactions likely through (1) triggering actin polymerization by CDC42; (2) inducing tethering complex formation (e.g., VDAC1/IP3R1/GRP75). Increased cytosolic Ca2+ can also increase ER-Mito interactions by influencing actin polymerization through CDC 42 or potentially through INF2 (inverted formin2) (ref.). It is also plausible that cAMP and Ca2+ might employ other mechanisms (e.g., Mito movement arrest on microtubule by Ca2+) and that another downstream pathway of β2-AR might also participate in ER-Mito coupling. β2-AR-mediated ER-Mito coupling increases mitochondrial Ca2+ uptake, which enhances mitochondrial bioenergetics by activating proteins involved in TCA cycle and oxidative phosphorylation (OXPHOS).

Automatic matches of the figure's words to Homo sapiens gene names (unchecked): MCU, INF2, CDC42
Automatic matches of the figure's words to Mus musculus gene names (unchecked): Mcu, ac, Inf2, Cdc42, tp
